MNXR151952: cyanophycin:L-arginine ligase (ADP-forming)

Reaction: 2 H(+) + ADP + [L-Asp(4-L-Arg)]n+1 + phosphate = ATP + [L-Asp(4-L-Arg)]n-L-Asp + L-arginine
Mass and charge balanced.
Compounds:
- H(+) (MNXM1; mnx:PROTON), H, charge 1, SMILES [H+]
- ADP (MNXM40333; chebi:456216), C10H12N5O10P2, charge -3, SMILES NC1=NC=NC2=C1N=CN2[C@@H]1O[C@H](COP(=O)([O-])OP(=O)([O-])[O-])[C@@H](O)[C@H]1O
- [L-Asp(4-L-Arg)]n+1 (MNXM726271; keggC:C19713), C20H36N10O9, charge 0, SMILES N=C(N)NCCC[C@H](NC(=O)CC(N)C(=O)NC(CC(=O)N[C@@H](CCCNC(=N)N)C(=O)O)C(=O)O)C(=O)O
- phosphate (MNXM9; chebi:43474), HO4P, charge -2, SMILES [H]OP(=O)([O-])[O-]
- ATP (MNXM3; chebi:30616), C10H12N5O13P3, charge -4, SMILES NC1=NC=NC2=C1N=CN2[C@@H]1O[C@H](COP(=O)([O-])OP(=O)([O-])OP(=O)([O-])[O-])[C@@H](O)[C@H]1O
- [L-Asp(4-L-Arg)]n-L-Asp (MNXM726764; keggC:C19710), C14H24N6O8, charge 0, SMILES N=C(N)NCCC[C@H](NC(=O)CC(N)C(=O)NC(CC(=O)O)C(=O)O)C(=O)O
- L-arginine (MNXM739527; chebi:32682), C6H15N4O2, charge 1, SMILES NC(=[NH2+])NCCC[C@H]([NH3+])C(=O)[O-]
EC numbers: 6.3.2.30 (cyanophycin synthase (L-arginine-adding))

The same reaction in each source database:
- KEGG R09593 (cyanophycin:L-arginine ligase (ADP-forming)): ATP + [L-Asp(4-L-Arg)]n-L-Asp + L-Arginine <=> ADP + Orthophosphate + [L-Asp(4-L-Arg)]n+1
